Pathway figure: Schematic summarizing the role of signaling Smads in epithelial carcinogenesis
Paper: Roles of TGFβ signaling Smads in squamous cell carcinoma. Gangwen Han, et al. Cell Biosci. 2011;1:41-41. PMC3285038, Figure 2
Candidate Homo sapiens genes, from OCR of the figure and alias matching: SMAD2, SMAD3, SMAD4, PTEN, HGF, CDH1

Caption: Schematic summarizing the role of signaling Smads in epithelial carcinogenesis. Smad2 loss in epithelia upregulates Snail and HGF expression through increasing Smad4 to the SBE of target genes recruited by Smad3. Upregulation of Snail and HGF resulted in epithelial cells undergoing EMT and increasing stromal angiogenesis respectively, which accelerates chemically induced SCC formation. Smad4 deletion in epithelia downregulates Fanc/Brca genes, inactivates PTEN and p21, and increases TGFβ expression. Reduction in Fanc/Brca pathway genes caused DNA damage and is an initiating factor for tumorigenesis. Inactivation of PTEN and p21 increase cell proliferation and inhibit cell apoptosis, cooperating with TGFβ-induced inflammation to promote SCC development and progression. Smad3 loss in skin inhibits TGFβ induced inflammation and exhibits resistance to chemical induced skin carcinogenesis.
